EC 2.5.1.123: flaviolin linalyltransferase (BRENDA)

Protein in Streptomyces virginiae: fnq26 (A2AXG5) [Haagen 2006]; studied in [Haagen 2007]
Natural substrates and products in Streptomyces virginiae: geranyl diphosphate + flaviolin -> 3-linalylflaviolin + diphosphate (flaviolin is 2,5,7-trihydroxy-1,4-naphthoquinone) [Haagen 2007]
Substrates and products in Streptomyces virginiae: geranyl diphosphate + 1,3-dihydroxynaphthalene -> 3-[[(2E)-3,7-dimethylocta-2,6-dien-1-yl]oxy]naphthalen-1-ol + 4-[[(2E)-3,7-dimethylocta-2,6-dien-1-yl]oxy]naphthalen-2-ol [Haagen 2007]; geranyl diphosphate + 4-hydroxybenzoate -> 4-[[(2E)-3,7-dimethylocta-2,6-dien-1-yl]oxy]benzoic acid [Haagen 2007]; does not accept 1,6-dihydroxynaphthalene and 4-hydroxyphenylpyruvate as substrate [Haagen 2007]
Metals and ions in Streptomyces virginiae: the enzyme activity is independent of the presence of Mg2+ or other divalent metal ions [Haagen 2007]
Inhibitors (-) in Streptomyces virginiae: addition of EDTA (10 mM) to an assay not containing any divalent cations does not affect the enzyme activity [Haagen 2007]
KM in Streptomyces virginiae: 0.0021 mM for geranyl diphosphate (with flaviolin as cosubstrate, in 100 mM Na-TAPS (pH 8.5), at 30°C) [Haagen 2007]; 0.0027 mM for geranyl diphosphate (with 1,3-dihydroxynaphthalene as cosubstrate, in 100 mM Na-TAPS (pH 8.5), at 30°C) [Haagen 2007]; 0.021 mM for flaviolin (in 100 mM Na-TAPS (pH 8.5), at 30°C) [Haagen 2007]; 1.9 mM for 1,3-dihydroxynaphthalene (in 100 mM Na-TAPS (pH 8.5), at 30°C) [Haagen 2007]; 5.6 mM for 4-hydroxybenzoate (in 100 mM Na-TAPS (pH 8.5), at 30°C) [Haagen 2007]
kcat in Streptomyces virginiae: 0.0002 s-1 for flaviolin (in 100 mM Na-TAPS (pH 8.5), at 30°C) [Haagen 2007]; 0.002 s-1 for 4-hydroxybenzoate (in 100 mM Na-TAPS (pH 8.5), at 30°C) [Haagen 2007]; 0.003 s-1 for 1,3-dihydroxynaphthalene (in 100 mM Na-TAPS (pH 8.5), at 30°C) [Haagen 2007]
Function in Streptomyces virginiae: metabolism (the enzyme is involved in furanonaphthoquinone I biosynthesis) [Haagen 2006]; metabolism (the enzyme is involved in FNQ I biosynthesis) [Haagen 2007]
Subunits in Streptomyces virginiae: monomer (1 * 33200, SDS-PAGE) [Haagen 2007]; monomer (1 * 32700, calculated from amino acid sequence) [Haagen 2007]
Molecular weight in Streptomyces virginiae: 32700 Da (1 * 32700, calculated from amino acid sequence) [Haagen 2007]; 33200 Da (1 * 33200, SDS-PAGE) [Haagen 2007]; 39100 Da (gel filtration) [Haagen 2007]
pH optimum in Streptomyces virginiae: 8.5 [Haagen 2007]
pH range in Streptomyces virginiae: 7.5-9.2 (half-maximal values at pH 7.5 and 9.2) [Haagen 2007]
Cloning in Streptomyces virginiae: expressed in Escherichia coli BL21(DE3)pLysS cells [Haagen 2007]
Purification in Streptomyces virginiae: Ni-NTA-agarose resin column chromatography, benzamidine-Sepharose column chromatography, and Superdex 200 gel filtration [Haagen 2007]
Names used in Streptomyces virginiae: Fnq26 [Haagen 2006, Haagen 2007]

Protein in Streptomyces virginiae DSM 1042: fnq26 (A2AXG5) [Haagen 2006]; studied in [Haagen 2007]
Natural substrates and products in Streptomyces virginiae DSM 1042: geranyl diphosphate + flaviolin -> 3-linalylflaviolin + diphosphate (flaviolin is 2,5,7-trihydroxy-1,4-naphthoquinone) [Haagen 2007]
Substrates and products in Streptomyces virginiae DSM 1042: geranyl diphosphate + 1,3-dihydroxynaphthalene -> 3-[[(2E)-3,7-dimethylocta-2,6-dien-1-yl]oxy]naphthalen-1-ol + 4-[[(2E)-3,7-dimethylocta-2,6-dien-1-yl]oxy]naphthalen-2-ol [Haagen 2007]; geranyl diphosphate + 4-hydroxybenzoate -> 4-[[(2E)-3,7-dimethylocta-2,6-dien-1-yl]oxy]benzoic acid [Haagen 2007]; does not accept 1,6-dihydroxynaphthalene and 4-hydroxyphenylpyruvate as substrate [Haagen 2007]

References:
[Haagen 2006] Haagen, Y.; Glueck, K.; Fay, K.; Kammerer, B.; Gust, B.; Heide, L. A gene cluster for prenylated naphthoquinone and prenylated phenazine biosynthesis in Streptomyces cinnamonensis DSM 1042 (2006), ChemBioChem, 7, 2016-2027.
[Haagen 2007] Haagen, Y.; Unsoeld, I.; Westrich, L.; Gust, B.; Richard, S.B.; Noel, J.P.; Heide, L. A soluble, magnesium-independent prenyltransferase catalyzes reverse and regular C-prenylations and O-prenylations of aromatic substrates (2007), FEBS Lett., 581, 2889-2893.